Reaction: 2-Carboxy-2,5-dihydro-5-oxofuran-2-acetate <-> CO2 + 2-Oxo-2,3-dihydrofuran-5-acetate (SABIO-RK)